CXCR4: pathway-derived functional interactions
Reactome functional interaction network. Organism: Homo sapiens.

- CXCR4 acts on [activation, inhibition, same complex, shared input] GNAI1, GNAI2, GNAI3.
- CXCR4 acts on [activation, inhibition] GNAO1, GNAZ.
- CXCR4 acts on [activation, same complex, shared input] JAK2.
- CXCR4 acts on [activation, same complex] GNGT1.
- CXCR4 acts on [activation, same reaction] LCK.
- CXCR4 acts on [activation] BCAR1, CDC42, GNA13, PTK2, PXN, RAC1, RALB, SSH1, STAT2, STAT5A, STAT5B.
- CXCR4 acts on and is acted on by [activation, expression control] STAT1, STAT3.
- CXCR4 acts on and is acted on by [activation, same complex, same reaction, shared input] GNB1, GNG2.
- CXCR4 acts on and is acted on by [activation] GRK6.
- CXCR4 acts on and is inhibited (-) by [activation, inhibition] RGS1.
- CXCR4 is acted on by [activation] ARR3, ARRB2, DNM1, GRK2, HGS, ITCH, S1PR3.
- CXCR4 is acted on by [expression control] CEBPB, CREB1, EP300, FOS, JUN, RAD21, USF1, USF2.
- CXCR4 is functionally linked, without direction, to [same complex, same reaction] CCL11, EDN1.
- CXCR4 is functionally linked, without direction, to [same complex, shared input] CCL18, CCL20, CCL21, CCL26, CCL27, CCL4, CD4, CX3CL1, CXCL12, F2, FLJ00404, GNAT3, PPIA, PTPN11, PTPN6, PTPRC, ROBO1, SDC4, SLIT2, VAV1.
- CXCR4 is functionally linked, without direction, to [same complex] GNA15, GNAQ, GNAS, GNB3, GNG10, GNG12, GNG3, GNG4, GNG5, GNG7, GNG8.
- CXCR4 is functionally linked, without direction, to [same reaction] BLK, FGR, FYN, HCK, LYN, SRC, YES1.
- CXCR4 is inhibited by (-) [inhibition] GPSM1, GPSM3.